MNXR187033: reaction in the MetaNetX namespace

Reaction: H(+) (MNXM1) + NADPH (MNXM738702) + Phthiodiolones (MNXM744166) = NADP(+) (MNXM5) + Phthiotriols (MNXM744379)
Mass and charge balanced.
Compounds:
- H(+) (MNXM1; mnx:PROTON), H, charge 1, SMILES [H+]
- NADPH (MNXM738702; chebi:57783), C21H26N7O17P3, charge -4, SMILES NC(=O)C1=CN([C@@H]2O[C@H](COP(=O)([O-])OP(=O)([O-])OC[C@H]3O[C@@H](N4C=NC5=C4N=CN=C5N)[C@H](OP(=O)([O-])[O-])[C@@H]3O)[C@@H](O)[C@H]2O)C=CC1
- Phthiodiolones (MNXM744166; seedM:cpd36073), C26H50O3*2, charge 0, SMILES [*]CCCCCCCCCCCCCCC[C@@H](O)C[C@H](O)CCCC[C@H](C)C(=O)C[*]
- NADP(+) (MNXM5; chebi:58349), C21H25N7O17P3, charge -3, SMILES NC(=O)C1=CC=C[N+]([C@@H]2O[C@H](COP(=O)([O-])OP(=O)([O-])OC[C@H]3O[C@@H](N4C=NC5=C4N=CN=C5N)[C@H](OP(=O)([O-])[O-])[C@@H]3O)[C@@H](O)[C@H]2O)=C1
- Phthiotriols (MNXM744379; seedM:cpd37196), C26H52O3*2, charge 0, SMILES [*]CCCCCCCCCCCCCCC[C@@H](O)C[C@H](O)CCCC[C@H](C)[C@H](O)C[*]

The same reaction in each source database:
- ModelSEED rxn46720: NADP + Phthiotriols = NADPH + H+ + Phthiodiolones
